MNXR103278: PSSA1 hs 16 0 18 2

Reaction: Phosphatidylcholine (homo sapiens, C16:0, C18:2) + L-serine = Ps hs 16 0 18 2 + choline
Not balanced or not checked.
Compounds:
- Phosphatidylcholine (homo sapiens, C16:0, C18:2) (MNXM147267; biggM:pchol_hs_16_0_18_2)
- L-serine (MNXM737787; chebi:33384), C3H7NO3, charge 0, SMILES [NH3+][C@@H](CO)C(=O)[O-]
- Ps hs 16 0 18 2 (MNXM148481; biggM:ps_hs_16_0_18_2)
- choline (MNXM90; chebi:15354), C5H14NO, charge 1, SMILES C[N+](C)(C)CCO

The same reaction in each source database:
- BiGG PSSA1_hs_16_0_18_2 (PSSA1 hs 16 0 18 2): L-Serine + Phosphatidylcholine (homo sapiens, C16:0, C18:2) = Choline C5H14NO + Ps hs 16 0 18 2[c]
